Pathway figure: Key Enzymes in Fatty Acid Synthesis Pathway for Bioactive Lipids Biosynthesis
Paper: Key Enzymes in Fatty Acid Synthesis Pathway for Bioactive Lipids Biosynthesis. Xiao-Yan Zhuang, et al. Front Nutr. 2022;9:851402. PMC8905437, F1
Automatic matches of the figure's words to Homo sapiens gene names (unchecked): CIRSR, EDA, GLA

Caption: Key enzyme in the fatty acids' synthesis pathway.
